Reactions and enzymes of one metabolic pathway
1. phosphatidylglycerophosphate + H2O = phosphatidylglycerol + phosphate
   enzyme: phosphatidylglycerophosphatase (EC 3.1.3.27) [Homo sapiens PTPMT1; Mus musculus Ptpmt1; Saccharomyces cerevisiae S288C GEP4; Escherichia coli K-12 pgpA, pgpB, pgpC; Arabidopsis thaliana PGPP1, PTPMT1, PTPMT2; Bacillus subtilis subsp. subtilis str. 168 pgpB, pgpP]
   note: natural substrates, generic
   ids: KEGG R02029; MetaCyc PGPPHOSPHA-RXN; BRENDA BR11741,BS446527
2. CDP-diacylglycerol + sn-glycerol 3-phosphate = CMP + 1-(3-sn-phosphatidyl)-sn-glycerol 3-phosphate
   enzyme: CDP-diacylglycerol-glycerol-3-phosphate 1-phosphatidyltransferase (EC 2.7.8.5) [Homo sapiens PGS1; Mus musculus Pgs1; Saccharomyces cerevisiae S288C PGS1; Escherichia coli K-12 pgsA; Arabidopsis thaliana PGPS1, PGPS2; Bacillus subtilis subsp. subtilis str. 168 pgsA]; CDP-diacylglycerol-serine O-phosphatidyltransferase (EC 2.7.8.8) [Saccharomyces cerevisiae S288C CHO1; Escherichia coli K-12 pssA; Bacillus subtilis subsp. subtilis str. 168 pssA]
   note: natural substrates
   ids: KEGG R01801; MetaCyc PHOSPHAGLYPSYN-RXN; SABIO-RK 276; BRENDA BR47986,BS358731
Gene names in square brackets are Swiss-Prot proteins with that EC number.

Pathway: phosphatidylglycerol biosynthesis II (MetaCyc pathway; reactions matched in BKMS-react)